trimellitic acid
Mus musculus, Comparative Toxicogenomics Database, MeSH C014871

Trimellitic acid results in decreased methylation of gene:
- Gmpr, Il12b, Il25, Tyrobp (PMID 26732893)

Trimellitic acid results in increased methylation of gene:
- Il12b, Il25, Tyrobp (PMID 26732893)
